Curated chemical-gene interactions, Comparative Toxicogenomics Database
Organism: Homo sapiens

The compound results in increased expression of mRNA:
- AARS1, ALDOA, ARHGAP8, ARHGAP9, ARHGEF2, ARSG, ASNS, ASS1, ATF4, ATF5, AURKB, BIRC5, BSG, C1D, CARS1, CBX4, CCNB2, CDK1, CDKN3, CEBPB, CEP55, CHAC1, CHKA, CKS2, CLIC4, CREG1, CRTAP, CTH, DDIT3, DDIT4, DEPDC1B, DPM2, DUSP14, DUSP22, DUSP4, EEA1, EGR1, EIF1, EIF2S2, EIF4EBP1, EPS15, ERO1A, ETS1, EXOSC8, RUMY1, FIBIN, FLNA, FTH1, FTL, GADD45A, GADD45B, GCLM, GDF15, GOT1, GRB10, GSR, H1-0, H1-2, H2AC11, H2AC15, H2AC19, H2AC6, H2BC3, H2BC5, H3C10, H3C2, H3C3, H3C4, HERPUD1, HHIP, HMOX1, HSPA8, HYOU1, IDE, IDH3A, IFRD1, INHBE, IPO5, IRF1, ITPR1, JMJD6, KDELR2, KIF20A, LAMP3, MAP1LC3B, MDK, ME1, MOK, MT2A, MTHFD2, MYC, NEK2, NQO1, NR3C1, P4HA2, PCDH8, PGA5, PHGDH, PMAIP1, PRR11, PSAT1, RPL28, RPSA, RSL24D1, RXYLT1, SEL1L, SEPHS2, SERPINE2, SESN2, SLC1A4, SLC38A1, SLC3A2, SLC7A5, SNAI2, SNHG8, SPAG5, SPC25, SPRED2, SRSF10, SYTL1, TAF9, TNFRSF10B, TOP2A, TPX2, TRIB3, TRIM16L, TSC22D3, TTK, TXNDC5, TXNRD1, TXNRD2, UBB, UBE2C, VEGFA, VIM, WARS1, XBP1, XIC (PMID 33512557)

The compound results in decreased expression of mRNA:
- AKT1, ALDH7A1, ANXA2, ARID4A, ARRDC4, BID, BIRC2, BMF, BPHL, C2CD5, CAMK2B, CCNE2, CD24, CDH10, CDK5, CHRNA4, CLDN5, CPNE3, CPSF4, CTNND1, CTSS, CXCR4, DAAM1, DCX, DDC, DNM1, DRD2, ELMOD1, EPHB2, ETNK1, ETV1, EXOSC4, FGF8, GALNT3, GLDC, GLRX, GMIP, GNAI2, GNB3, GRIA2, GRIN2D, GRM4, GSTM2, HES5, HNRNPM, HSD17B8, IFI44, IFI6, IFITM2, IFITM3, IKZF1, ISL1, ITPR2, KARS1, KCNQ2, KIF13A, KLHL24, L1CAM, LMOD1, LOXL1, LPCAT1, MAP2, MAP6, METRN, MSI2, MYB, MYL4, NAV1, NCAN, MT-ND6, NEFL, NR2F1, NR4A2, NRCAM, NRXN1, OLFML2B, ORMDL3, PDGFB, PEBP1, PEG10, PHLDA1, PINK1, PLCB3, POU4F2, PPP1R17, PTPRF, RAB31, RBX1, RELN, SATB1, SEMA6A, SGCB, SLC17A6, SLC1A2, SLC2A6, SLC6A3, SLIT2, SPDEF, SST, TCF4, TFDP1, TGFB3, TMEM97, TNC, TPI1, TRIM13, TUBB2A, TUBB2B, TUBB3, TUT7, TXNIP, UHRF1, VEGFD, WDTC1, ZEB2 (PMID 33512557)

Effects on cell and tissue processes:
- the compound affects ATP metabolic process, in Neurons, Cell Line, Transformed, Intracellular Space (PMID 33512557)
- [the compound affects ATP metabolic process] which results in decreased abundance of Adenosine Triphosphate, in Neurons, Cell Line, Transformed, Intracellular Space (PMID 33512557)
- the compound results in decreased cellular respiration, in Neurons, Cell Line, Transformed, Mitochondria (PMID 33512557)
- the compound results in decreased neuron projection development, in Neurons, Cell Line, Transformed (PMID 33512557)
- the compound affects regulation of mitochondrial membrane potential, in Kidney, Cell Line, Transformed, Mitochondria (PMID 32607615)
- the compound affects regulation of mitochondrial membrane potential, in Hep G2 Cells, Mitochondria (PMID 32607615)

Compound: thifluzamide (MeSH C494892)
